EC 4.2.3.122: (+)-beta-pinene synthase (BRENDA)
Reaction: geranyl diphosphate = (+)-beta-pinene + diphosphate
Class: Lyases > Carbon-oxygen lyases > Acting on phosphates
Synonyms: (+)-pinene cyclase, cyclase III
KEGG pathways: Biosynthesis of secondary metabolites; Monoterpenoid biosynthesis
MetaCyc pathways: monoterpene biosynthesis; oleoresin monoterpene volatiles biosynthesis

Protein in Salvia officinalis: studied in [Wagschal 1994, Croteau 1989, McGeady 1995]; isoform cyclase III [Pyun 1994]
Substrates and products in Salvia officinalis: geranyl diphosphate -> (+)-beta-pinene + diphosphate (product: 36% (+)-alpha-pinene, 45% (+)beta-pinene) [Wagschal 1994]; product distribution varies with deuterium substitution at C4 and C10 of substrate. Kinetic isotope effects strongly indicate multiple bicyclic olefin production through the partitioning of common carbocation intermediates [Wagschal 1994]; geranyl diphosphate -> (+)-alpha-pinene + diphosphate (product: products are (+)-alpha-pinene, (+)-camphene, and lesser amounts of (+)-limonene, myrcene, and terpinolene. The bicyclic products of pinene and camphene are derived via the cyclization of the cisoid, anti-endo-conformers of the bound, tertiary allylic intermediate (3R)-linalyl diphosphate. A preassociation mechanism of geranyl diphosphate is suggested in which optimum folding of the terpenyl chain precedes the initial ionization step) [Croteau 1989]; linalyl diphosphate -> myrcene + diphosphate (product: products are disproportionately high levels of acyclic olefins myrcene and ocimene and monocyclic olefins limonene and terpinolene. Limonene is formed via conformational foldings in addition to the cisoid, anti-endo-pattern) [Croteau 1989]; neryl diphosphate -> myrcene + diphosphate (product: products are disproportionately high levels of acyclic olefins myrcene and ocimene and monocyclic olefins limonene and terpinolene. Limonene is formed via conformational foldings in addition to the cisoid, anti-endo-pattern) [Croteau 1989]; geranyl diphosphate -> (+)-beta-pinene + diphosphate (product: products are (+)-alpha-pinene and (+)-beta-pinene) [Pyun 1994]; enzyme removes the C4-proR-hydrogen of the substrate, the C3 proton trans to the dimethyl bridge of the pinyl nucleus, with a stereoselectivity exceeding 94% in the formation of (+)-alpha-pinene [Pyun 1994]; (RS)-alpha-terpinyl diphosphate -> limonene + diphosphate (product: about 90% limonene, 10% terpinolene. Enzyme is unable to discriminate between enantiomers of alpha-terpinyl diphosphate) [McGeady 1995]; geranyl diphosphate -> (+)-alpha-pinene + diphosphate (product: reaction proceeds via (3R)-linalyl diphosphate and the (4R)-alpha-terpinyl cation. Products are (+)-alpha-pinene, and lesser amounts of related olefins) [McGeady 1995]
Metals and ions in Salvia officinalis: Mg2+ (preferred divalent cation, Km value about 3 mM) [McGeady 1995]
Inhibitors (-) in Salvia officinalis: (+)-(1R)-N,N,4-trimethyl-3-cyclohexenamine (aza-analogue of terpenyl cation, uncompetitive) [McGeady 1995]; (+)-dimethyl-[(1R)-4-methylcyclohex-3-en-1-yl]sulfonium iodide (thia-analogue of terpenyl cation, uncompetitive) [McGeady 1995]; (-)-(1S)-N,N,4-trimethyl-3-cyclohexenamine (aza-analogue of terpenyl cation, uncompetitive) [McGeady 1995]; (-)-dimethyl-[(1S)-4-methylcyclohex-3-en-1-yl]sulfonium iodide (thia-analogue of terpenyl cation, uncompetitive) [McGeady 1995]
Ki in Salvia officinalis: 0.0007 mM for (-)-(1S)-N,N,4-trimethyl-3-cyclohexenamine (pH 6.8, 31°C, presence of diphosphate) [McGeady 1995]; 0.001 mM for (+)-(1R)-N,N,4-trimethyl-3-cyclohexenamine (pH 6.8, 31°C, presence of diphosphate) [McGeady 1995]; 0.0011 mM for (-)-(1S)-N,N,4-trimethyl-3-cyclohexenamine (pH 6.8, 31°C) [McGeady 1995]; 0.002 mM for (+)-(1R)-N,N,4-trimethyl-3-cyclohexenamine (pH 6.8, 31°C) [McGeady 1995]; 0.004 mM for (-)-dimethyl-[(1S)-4-methylcyclohex-3-en-1-yl]sulfonium iodide (pH 6.8, 31°C, presence of diphosphate) [McGeady 1995]; 0.0058 mM for (+)-dimethyl-[(1R)-4-methylcyclohex-3-en-1-yl]sulfonium iodide (pH 6.8, 31°C, presence of diphosphate) [McGeady 1995]; 0.0071 mM for (-)-dimethyl-[(1S)-4-methylcyclohex-3-en-1-yl]sulfonium iodide (pH 6.8, 31°C) [McGeady 1995]; 0.0092 mM for (+)-dimethyl-[(1R)-4-methylcyclohex-3-en-1-yl]sulfonium iodide (pH 6.8, 31°C) [McGeady 1995]
KM in Salvia officinalis: 0.0016 mM for geranyl diphosphate (pH 6.8, 31°C) [McGeady 1995]; 0.009 mM for (RS)-alpha-terpinyl diphosphate (pH 6.8, 31°C) [McGeady 1995]
Source tissue in Salvia officinalis: leaf [McGeady 1995]
Purification in Salvia officinalis: partial [McGeady 1995]
Names used in Salvia officinalis: cyclase III [Pyun 1994]

Protein in Mentha spicata: studied in [Xu 2017]
Substrates and products in Mentha spicata: geranyl diphosphate -> beta-pinene + diphosphate (stereochemistry is not specified in the publication, reaction of recombinantly expressed S-limonene sythase mutant N345A/L423A/S454A enzyme lacking the N-terminal transit peptide) [Xu 2017]; product profiles of mutant enzymes, overview [Xu 2017]
Metals and ions in Mentha spicata: Mg2+ (required) [Xu 2017]
Function in Mentha spicata: plasticity of the active site [Xu 2017]; physiological function (mutationally converting S-limonene synthase from Mentha spicata (UniProt ID Q9SW76, EC 4.2.3.16) to beta-pinene synthase (EC 4.2.3.122 and 4.2.3.120) or phellandrene synthase (EC 4.2.3.51) reveals the plasticity of the active site) [Xu 2017]
Localisation in Mentha spicata: chloroplast [Xu 2017]
Source tissue in Mentha spicata: leaf [Xu 2017]
Variants in Mentha spicata: H579A (site-directed mutagenesis, the mutant produces only 56.3% S-limonene) [Xu 2017]; L423A/S454A (site-directed mutagenesis, mutation M2, the mutant shows altered substrate specificity and product profile compared to the wild-type enzyme) [Xu 2017]; M458A (site-directed mutagenesis, the mutant produces only 3.2% S-limonene) [Xu 2017]; S-limonene synthase is converted to pinene or phellandrene synthases by site-directed mutagenesis, product profiles of mutant enzymes, overview [Xu 2017]; N345A (site-directed mutagenesis, the mutant produces only 20.9%imonene) [Xu 2017]; N345A (site-directed mutagenesis, the mutation enlarges the active site, the mutant shows altered substrate specificity and product profilecompared to the wild-type enzyme) [Xu 2017]; N345A/L423A/S454A (site-directed mutagenesis, mutation M3 enlarges the active site, the mutant shows altered substrate specificity and product profile compared to the wild-type enzyme, the mutant acts as a pinene synthase and produces about 70% pinenes and has about 2fold increase in the yield of overall terpene products) [Xu 2017]; N345A/L423A/S454G (site-directed mutagenesis, mutation M5, the mutant shows altered substrate specificity and product profile compared to the wild-type enzyme, products of M5 are composed of 9.8% alpha-pinene, 52.7% beta-pinene and 13.4% limonene, it has about 2fold increase in the yield of overall terpene products) [Xu 2017]; N345G/L423A/S454A (site-directed mutagenesis, mutation M4, the mutant shows altered substrate specificity and product profile compared to the wild-type enzyme, products of M4 are composed of 18.81% alpha-pinene, 44.00% beta-pinene, and 16.2% limonene) [Xu 2017]; S454A (site-directed mutagenesis, the mutant produces only 73.7% S-limonene) [Xu 2017]; S454A (site-directed mutagenesis, the mutation enlarges the active site, the mutant shows altered substrate specificity and product profile compared to the wild-type enzyme) [Xu 2017]; S454G (site-directed mutagenesis, the mutation enlarges the active site, the mutant shows altered substrate specificity and product profile compared to the wild-type enzyme, the mutant enzyme produces about 46% alpha- and beta-pinenes and only about 52% limonene) [Xu 2017]; T349A (site-directed mutagenesis, the mutant produces only 60.3% limonene) [Xu 2017]; W324A (site-directed mutagenesis, the mutant produces only 18.1% S-limonene) [Xu 2017]
pH optimum in Mentha spicata: 7 (assay at) [Xu 2017]
Temperature optimum in Mentha spicata: 37 °C (assay at) [Xu 2017]
Cloning in Mentha spicata: recombinant expression of GST-tagged S-limonene synthase mutant in Escherichia coli strain BL21(DE3), subcloning in Escherichia coli strain DH5alpha [Xu 2017]
Purification in Mentha spicata: recombinant GST-tagged S-limonene synthase mutant from Escherichia coli strain BL21(DE3) by glutathione affinity chromatography [Xu 2017]
Names used in Mentha spicata: cf. EC 4.2.3.120 [Xu 2017]; pinene synthase [Xu 2017]

Protein in Wurfbainia villosa: A0A2Z4K4P3 (i.e. Wurfbainia villosa) [Wang 2018]
Natural substrates and products in Wurfbainia villosa: geranyl diphosphate -> beta-pinene + diphosphate [Wang 2018]
Substrates and products in Wurfbainia villosa: enzyme AvTPS1 (AvPS or pinene synthase) catalyzes GPP to form alpha-pinene and beta-pinene, the enzyme produces 63% beta-pinene as the major product [Wang 2018]
Metals and ions in Wurfbainia villosa: Mg2+ (required) [Wang 2018]
Function in Wurfbainia villosa: evolution (the enzyme belongs to the TPS superfamily of enzymes) [Wang 2018]; integrative volatile terpenoid profiling and transcriptomics analysis for mining the corresponding genes involved in volatile terpenoid biosynthesis, overview [Wang 2018]; physiological function (AvPS (AvTPS1) is not responsible for pinene biosynthesis in the seeds of Amomum villosum, no expression of this gene is detected in the seeds, and the expression of AvPS is not in accordance with the accumulation pattern of pinene in the leaves. But alpha-pinene is widely distributed throughout almost the whole plant, i.e. roots, creeping stems, leaves, pericarp, and seeds. beta-Pinene is found in all the tissues, except seeds. Pinene is a naturally occurring constituent of the essential oils in many plant species that has a relevant role in insect repellency and allelopathy (inhibiting root growth of the tested weed species). Gene AvPS is highly expressed in pericarp, the exterior tissue protecting the fruits against biotic stress, AvPS might be the gene involved in biotic defense in Amonum villosum) [Wang 2018]
Source tissue in Wurfbainia villosa: fruit [Wang 2018]; not in leaves and seeds [Wang 2018]; pericarp [Wang 2018]
Cloning in Wurfbainia villosa: integrative volatile terpenoid profiling and transcriptomics analysis for mining the corresponding genes involved in volatile terpenoid biosynthesis, overview [Wang 2018]
Names used in Wurfbainia villosa: AvPS [Wang 2018]; AvTPS1 [Wang 2018]; cf. EC 4.2.3.120, 4.2.3.121, and 4.2.3.119 [Wang 2018]; pinene synthase [Wang 2018]; TPS1 [Wang 2018]

References:
[Wagschal 1994] Wagschal, K.C.; Pyun H.J.; Coates, R.M.; Croteau, R. Monoterpene biosynthesis: Isotope effects associates with bicyclic olefin formation catalyzed by pinene synthases from sage (Salvia officinalis) (1994), Arch. Biochem. Biophys., 308, 477-487.
[Croteau 1989] Croteau, R.; Satterwhite, D.M. Biosynthesis of monoterpenes: Stereochemical implications of acyclic and monocyclic olefin formation by (+)- and (-)-pinene cyclases from sage (1989), J. Biol. Chem., 264, 15309-15315.
[Pyun 1994] Pyun, H.J.; Wagschal, K.C.; Jung, D.; Coates, R.M.; Croteau, R. Stereochemistry of the proton elimination in the formation of (+)- and (-)-alpha-pinene by monoterpene cyclases from sage (Salvia officinalis) (1994), Arch. Biochem. Biophys., 308, 488-496.
[McGeady 1995] McGeady, P.; Croteau, R. Isolation and characterization of an active-site peptide from a monoterpene cyclase labeled with a mechanism-based inhibitor (1995), Arch. Biochem. Biophys., 317, 149-155.
[Wang 2018] Wang, H.; Ma, D.; Yang, J.; Deng, K.; Li, M.; Ji, X.; Zhong, L.; Zhao, H. An integrative volatile terpenoid profiling and transcriptomics analysis for gene mining and functional characterization of AvBPPS and AvPS involved in the monoterpenoid biosynthesis in Amomum villosum (2018), Front. Plant Sci., 9, 846 .
[Xu 2017] Xu, J.; Ai, Y.; Wang, J.; Xu, J.; Zhang, Y.; Yang, D. Converting S-limonene synthase to pinene or phellandrene synthases reveals the plasticity of the active site (2017), Phytochemistry, 137, 34-41 .